Copg: innate immunity interactions
Curated in InnateDB. Organism: Mus musculus.

Eed physically associates with Copg1 (physical association). coimmunoprecipitation, stem cell, embryo, PMID 24457600